Olfr1034 (MGI:MGI:3030868)
GO-CAM causal activity model. Organism: Mus musculus.

Annotated activities:
- Or5m9 acts causally upstream of or within G protein-coupled receptor signaling pathway [sequence alignment: PMID 14611657]
- Or5m9 acts causally upstream of or within sensory perception of smell [sequence alignment: PMID 14611657]
- Or5m9 has olfactory receptor activity [sequence alignment: PMID 14611657]
Other statements:
- Or5m9 (located in membrane) [sequence alignment: PMID 14611657]